thymine degradation

Source: MetaCyc pathway diagram

Processes:
1. NADPH + thymine + H+ <=> NADP+ + 5,6-dihydrothymine
   catalysed by: PydA; dihydropyrimidine dehydrogenase; dihydropyrimidine dehydrogenase [NADP(+)]
2. H2O + 5,6-dihydrothymine <=> 3-(carbamoylamino)-2-methylpropanoate + H+
   catalysed by: dihydropyrimidinase; PydB; DHP
3. 3-(carbamoylamino)-2-methylpropanoate + H2O + 2 H+ => ammonium + (R)-3-amino-2-methylpropanoate + CO2
   catalysed by: BUP-1; PydC; β-ureidopropionase

Identifier: PWY-6430
